Pathway figure: Pharmacologic Induction of CD8+ T Cell Memory: Better Living Through Chemistry
Paper: Pharmacologic Induction of CD8+ T Cell Memory: Better Living Through Chemistry. Luca Gattinoni, et al. Sci Transl Med. ;1(11):11ps12-11ps12. PMC3241001, Fig. 1
Automatic matches of the figure's words to Homo sapiens gene names (unchecked): LRP6, LRP5, PTEN, PDK1, APC, TSC2, GSK3B, TSC1, CTNNB1, RHEB, MTOR, EIF4E

Caption: The activity of AMPK can be modulated by the AMP:ATP ratio or triggered by the biguanide metformin, resulting in inhibition of mTORC1 as well as augmentation of fatty acid oxidation and increased transcriptional activity of FOXO protein. FOXO protein acts in tandem with intranuclear binding partners to regulate gene transcription, but its binding partners involved in the modulation of pro-memory genes are incompletely elucidated. The PI3K-AKT pathway is activated by cytokine receptor engagement as well as T cell receptor and co-stimulatory receptor signaling (not shown) resulting in the downstream activation of mTORC1. PI3K-AKT activity can phosphorylate FOXO protein, promoting its cytosolic sequestration (not shown). PI3K can be inhibited by LY294002 or a number of small molecules which have recently entered clinical trials. In addition to indirect inhibition through modulation of upstream targets, mTORC1 may also be directly inhibited by rapamycin and its analogs. The activity of GSK-3β inhibits mTORC1 through activation of TSC2 as well as targets β-catenin for proteasomal degradation. Inhibition of GSK-3β using TWS119 mimics Wnt signaling by promoting β-catenin accumulation and translocation into the nucleus, where it binds to partners including LEF and TCF to promote gene transcription. PTEN, phosphatase and tensin homolog; PDK1, pyruvate dehydrogenase kinase 1; Rheb, Ras homolog enriched in brain; GβL, G protein beta subunit–like; 4E-BP1, phosphorylated heat- and acid-stable protein regulated by insulin 1; p70S6K, p70 ribosomal protein S6 kinase 1; APC, adenomatous polyposis coli; CK1α, casein kinase 1, alpha 1; Dvl, disheveled; LRP5/6, low-density lipoprotein receptor–related protein 5/6.
